Cabazitaxel (USAN/INN)
KEGG drug D09755
Also called: Jevtana (TN)

Properties
- Formula: C45H57NO14
- Exact mass: 835.3779
- Mol weight: 835.93

Efficacy
- Antineoplastic, Tubulin depolymerization inhibitor

Pathways of the targets
- Gap junction (hsa04540)

Metabolism
- Enzyme: CYP3A

Interactions
- DDI search

Class
- Metabolizing enzyme substrate
- DG01633  CYP3A/CYP3A4 substrate

Classification
- Anatomical Therapeutic Chemical (ATC) classification > L ANTINEOPLASTIC AND IMMUNOMODULATING AGENTS > L01 ANTINEOPLASTIC AGENTS > L01C PLANT ALKALOIDS AND OTHER NATURAL PRODUCTS > L01CD Taxanes > L01CD04 Cabazitaxel
- Drug groups > Metabolizing enzyme substrate > DG01633  CYP3A/CYP3A4 substrate > DG00695  Cabazitaxel
- Target-based classification of drugs > Not elsewhere classified > Cellular process > Cytoskeleton > TUBB
- New drug approvals in Europe [br08329.html] > European public assessment reports (EPAR) authorised medicine
- Drug metabolizing enzymes and transporters [br08309.html] > Drug metabolizing enzymes

Comment
- Taxane derivative
- ATC code: L01CD04
- Chemical structure group: DG00695
- Product (DG00695): D10452<JP/US>

Cross-references
- CAS: 183133-96-2
- PubChem: 124490495
- LigandBox: D09755
